methylgerambullin
Homo sapiens, Comparative Toxicogenomics Database, MeSH C000657331

Methylgerambullin results in increased cleavage of protein:
- CASP12, CASP3, CASP7, CASP9 (PMID 33529679)

Methylgerambullin results in decreased phosphorylation of protein:
- AKT1, BAD, STAT3 (PMID 33529679)

Methylgerambullin results in increased expression of protein:
- BAX (PMID 33529679)

Methylgerambullin results in decreased expression of protein:
- BCL2 (PMID 33529679)

Effects on cell and tissue processes:
- methylgerambullin results in increased apoptotic process, in Hep G2 Cells (PMID 33529679)
- methylgerambullin results in increased apoptotic process, in Liver, Cell Line, Tumor (PMID 33529679)
- methylgerambullin results in decreased cellular metabolic process, in Liver, Cell Line, Tumor (PMID 33529679)
- methylgerambullin results in decreased cellular metabolic process, in Hep G2 Cells (PMID 33529679)
